A KEGG ortholog group

Reactions catalysed:
* Propanal + NAD+ + CoA <=> Propanoyl-CoA + NADH + H+ (R09097)

Pathways:
* Propanoate metabolism (map00640)
* Metabolic pathways (map01100)

Functional classification:
* Enzymes > 1. Oxidoreductases > 1.2  Acting on the aldehyde or oxo group of donors > 1.2.1  With NAD+ or NADP+ as acceptor > 1.2.1.87  propanal dehydrogenase (CoA-propanoylating)

This ortholog is propionaldehyde dehydrogenase.
KEGG ortholog K13922
Symbol: pduP
EC: 1.2.1.87

Cross-references:
* COG: COG1012

References:
* Liu Y et al. PduL is an evolutionarily distinct phosphotransacylase involved in B12-dependent 1,2-propanediol degradation by Salmonella enterica serovar typhimurium LT2. J Bacteriol 189:1589-96 (2007) PMID:17158662
* Xue J et al. Exogenous or L-rhamnose-derived 1,2-propanediol is metabolized via a pduD-dependent pathway in Listeria innocua. Appl Environ Microbiol 74:7073-9 (2008) PMID:18805996
